Ep300: innate immunity interactions
Curated in InnateDB. Organism: Mus musculus.

- Ciita interacts with Ep300 (physical association; Ciita dna). chromatin immunoprecipitation assays, macrophage, ascites, PMID 18601229
- Complex of 3 interactors (physical association; ISG15 dna). electrophoretic mobility supershift assay, peritoneal macrophage, PMID 11698465
- Ep300 interacts with Alpl (physical association; Alpl dna). chromatin immunoprecipitation assay, fibroblast, embryonic fibroblast cell line, PMID 22270475
- Ep300 interacts with Bax (physical association; Bax dna). chromatin immunoprecipitation assay, fibroblast, embryonic fibroblast cell line, PMID 25603536
- Ep300 interacts with Gzmb (physical association; Gzmb dna). electrophoretic mobility supershift assay, T cell, cytotoxic T-lymphocyte cell line, PMID 18724371
- Ep300 interacts with Ifnar1 (physical association). anti bait coimmunoprecipitation, fibroblast, PMID 17923090
- Ep300 interacts with Ifnar2 (physical association). anti bait coimmunoprecipitation, fibroblast, PMID 17923090
- Ep300 interacts with Il17a (physical association; Il17a dna). chromatin immunoprecipitation assay, T-helper 17 cell, spleen, PMID 24486067
- Ep300 interacts with Il17f (physical association; Il17f dna). chromatin immunoprecipitation assay, T-helper 17 cell, spleen, PMID 24486067
- Ep300 interacts with Irf3 (physical association). coimmunoprecipitation, macrophage, peritoneal macrophage, PMID 20453844
- Ep300 interacts with Mdm2 (physical association). coimmunoprecipitation, fibroblast, embryonic fibroblast cell line, PMID 11715018
- Ep300 interacts with Nos2 (physical association; Nos2 dna). affinity chromatography technology, macrophage, ascites, PMID 17041221
- Ep300 interacts with Stat2 (physical association). pull down, embryonic fibroblast cell line, PMID 10464260
- Ep300 interacts with Tap2 (physical association; Tap2 dna). chromatin immunoprecipitation assay, fibroblast, embryonic fibroblast cell line, PMID 20663889
- Ep300 interacts with Tapbp (physical association; Tapbp dna). chromatin immunoprecipitation assay, fibroblast, embryonic fibroblast cell line, PMID 20663889
- Ep300 interacts with Trac (physical association; Trac dna). chromatin immunoprecipitation assay, thymocyte, PMID 19596981
- Ep300 interacts with Wfdc17 (physical association; Wfdc17 dna). chromatin immunoprecipitation assay, microglial cell, brain, PMID 20709948
- Ep300 physically interacts with Ctnnb1 (physical interaction). coimmunoprecipitation, fibroblast, colonic adenocarcinoma cell line, PMID 11050151
- Ep300 physically interacts with Ncoa3 (physical interaction). anti tag coimmunoprecipitation, kidney cell line, PMID 15145939
- IRF3 interacts with Ep300 (physical association). pull down, fibroblast, connective tissue, PMID 10920266
- Ifnb1 interacts with Ep300 (physical association; Ifnb1 dna). chromatin immunoprecipitation assay, macrophage, ascites, PMID 20453844
- Il17a interacts with Ep300 (physical association). chromatin immunoprecipitation assay, T cell, PMID 21278738
- Il17f interacts with Ep300 (physical association). chromatin immunoprecipitation assay, T cell, PMID 21278738
- MDM2 interacts with Ep300 (physical association). coimmunoprecipitation, embryonic fibroblast cell line, PMID 11715018
- STAT2 interacts with Ep300 (physical association). pull down, embryonic fibroblast cell line, PMID 10464260
- Xbp1 interacts with Ep300 (physical association). anti tag coimmunoprecipitation, epithelial cell, embryonic kidney cell line, PMID 20660350